# Solute carrier family 2, facilitated glucose transporter member 1 (SLC2A1, UniProt P11166)

Organism: Homo sapiens

## Function
Facilitative glucose transporter. This isoform may be responsible for constitutive or basal glucose uptake. Has a very broad substrate specificity; can transport a wide range of aldoses including both pentoses and hexoses.

## Transport
D-Glucose: Cytosol => Golgi Apparatus; transporter in Golgi Apparatus Membrane
Dehydroascorbic acid: Brain, Extracellular Space => Brain, Astrocyte (Active); transporter in Brain, Astrocyte
Arsenate: Extracellular Space <=> Cytoplasm (Diffusion); transporter in Cell Membrane